Operon: murR
Organism: Escherichia coli K-12 MG1655
Source: RegulonDB 14.5
Location: 2544752-2545609, reverse strand
Promoter sequences: the transcription start is the capital letter

Genes in order:
1. murR (b2427): DNA-binding transcriptional dual regulator MurR

Transcription units:
- murR, from promoter murRp (sigma70), start -184 from murR, sequence gcacatttccagcgtcgatacgcggtcaatttcagccgaggcggtgttcgagccttcagtAatcatcttttcaaattgcat; activated by MurR; repressed by MurR. Weak evidence, PMID 19897902, 18723630.
- murR, from promoter murRp2 (sigma38), start -184 from murR, sequence gcacatttccagcgtcgatacgcggtcaatttcagccgaggcggtgttcgagccttcagtAatcatcttttcaaattgcat; activated by MurR; repressed by MurR. Weak evidence, PMID 19897902, 18723630.
